Organism: Homo sapiens

Regulation collected from pathway and interaction resources:
- AR (Androgen receptor) regulates transcription of [this gene product] [HTRIdb; PMID 20610535]

Intercellular roles and location: plasma membrane, receptor

Target: TRBV12-4
Identifier: A0A0B4J2E0
Protein name: T cell receptor beta variable 12-4